# Mll0059 - Rhizobiales

Organism: Rhizobiales
Source: RegPrecise 3
Regulator type: Transcription factor
Genomes: Mesorhizobium loti MAFF303099 (2 genes); Rhizobium sp. NGR234 (2 genes); Agrobacterium tumefaciens str. C58 (Cereon) (2 genes); Rhizobium leguminosarum bv. viciae 3841 (2 genes); Sinorhizobium meliloti 1021 (3 genes); Rhizobium etli CFN 42 (3 genes)
Most common sites: AATTGTCA-(3)-TGACAAAT, ATTTGTCA-(3)-TGACAATT, AATTGTCA-(3)-AGACAAGT, AATTGTCA-(3)-TGACAACT, CATTGTCA-(3)-CGACAAGA, AGTTGTCA-(3)-TGACAATT

Regulated gene orthologs, most conserved first:
- Mll0059 (Transcriptional regulator, GntR family domain / Aspartate aminotransferase (EC 2.6.1.1)): 6 of 6 genomes (mll0059, NGR_c16240, Atu1848, RL2610, SMc00490, RHE_CH02284)
- PF06568 (Domain of unknown function (DUF1127)): 4 of 6 genomes (msr0060, Atu1847, SMc00491, RHE_CH02283)
- phzF (Phenazine biosynthesis protein PhzF like): 4 of 6 genomes (NGR_c28110, RL4013, SMc03984, RHE_CH03501)

Regulator family: GntR/MocR
